Pathway figure: Interplay between Mast Cells and Regulatory T Cells in Immune-Mediated Cholangiopathies
Paper: Interplay between Mast Cells and Regulatory T Cells in Immune-Mediated Cholangiopathies. Natalia M. Krajewska, et al. Int J Mol Sci. 2022 Jun;23(11):5872. PMC9180565, F2
Possible Homo sapiens genes, matched automatically to the figure's text: FOXP3, STAT3, JAK1, JAK3, HRH1, IL6, CD4

Caption: Molecular interactions between Regulatory T Cells (Tregs) and Mast Cells (MCs). Tregs can produce IL-9 to promote MC recruitment and proliferation via IL-9R engagment. MCs can secrete IL-2 and expand the Treg population via stimulation of IL-2R. This mechanism involves the activation of JAK1 and JAK3, then activating STAT3 and STAT5, which translocate into the nucleus to increase the expression of the FoxP3 gene. The OX40/OX40L signalling pathway has bi-directional effects. OX40 stimulation on MCs increases expression of cAMP and decreases cellular Ca2+ influx; as a result, FcεRI-dependent MC degranulation is suppressed, which blocks histamine release. On Tregs, OX40L signalling together with IL-6 can skew Tregs into IL-17-producing Th17-like cells. Histamine secreted by MCs binds to Histamine H1 receptor (HRH1) on Tregs and directly downregulates FoxP3 and CD25. TGF-β1 secreted by Tregs can inhibit FcεRI signalling in MCs and prevent their activation. On the other hand, MC-derived TGF-β1 can promote the differentiation of CD4+ T cells into Tregs.
